# GPR18, GPR55 and GPR119
Organism: Homo sapiens
Source: GPCRdb, subfamily

Members (3):
1. GPR119, GPR18, GPR55